RNA Polymerase III Transcription Initiation

Organism: Homo sapiens
Source: Reactome R-HSA-76046

There are three basic types of RNA polymerase III promoters. The three types of RNA polymerase III promoters are known as type 1, type 2, and type 3 promoters. Type 1 promoters are found in the 5S genes and consist of a gene-internal element called the internal control region (ICR), that is subdivided into A block, intermediate element, and C block (Bogenhagen, 1985; Sakonju et al., 1980). Type 2 promoters are found in tRNA genes, Adenovirus 2 VAI gene, and other genes (Galli et al., 1981; Sharp et al., 1981). These promoters consists of two gene-internal elements called the A and the B boxes. Type 3 promoters consist of a distal sequence element (DSE) that serves as an enhancer, a proximal sequence element (PSE), and a TATA box (Baer et al., 1989; Lobo and Hernandez, 1989).
Some promoters combine elements from type 2 and 3 promoters. For example, the S. cerevisiae U6 promoter, also shown in the figure, contains the TATA box typical of type 3 promoters and the A and B boxes typical of type 2 promoters. Moreover, in S. pombe, nearly all tRNA and 5S genes contain a TATA box in addition to gene-internal elements, and the TATA box is required for transcription.
Evidence (PubMed): 7357599, 2308839, 2752422, 6947245, 7312050, 7357604

Parent pathway: RNA Polymerase III Transcription
Sub-pathways:
- RNA Polymerase III Transcription Initiation From Type 2 Promoter
- RNA Polymerase III Transcription Initiation From Type 3 Promoter
- RNA Polymerase III Transcription Initiation From Type 1 Promoter

Participating genes (sub-pathways included) (36): BDP1, BRF1, BRF2, CRCP, GTF3A, GTF3C1, GTF3C2, GTF3C3, GTF3C4, GTF3C5, GTF3C6, POLR1C, POLR1D, POLR2E, POLR2F, POLR2H, POLR2K, POLR2L, POLR3A, POLR3B, POLR3C, POLR3D, POLR3E, POLR3F, POLR3G, POLR3GL, POLR3H, POLR3K, POU2F1, SNAPC1, SNAPC2, SNAPC3, SNAPC4, SNAPC5, TBP, ZNF143